Regulated operon: yxbF
Species: Bacillus subtilis 168
Database: DBTBS 4.1

Genes
Genes Synonyms Direction Genome position Function COG ID
yxbF yxaT - 4092695..4093837 COG1309K

Operon evidence: Northern blotting (1.3 kb transcript); upstream and downstream gene are on the opposite strand
Reference: Yoshida K, et al. (2000)

Promoters

No Data

Terminator

Terminator sequence Absolute position Position from stop codon Free energy [kcal/mol] Downstream of
ACAAAAAGAGAGGGGGCTCCCTCTCTTATTTCGTTTCTTCCTT
     >>>>>>>>>    <<<<<<<<<
4092665..4092686
9..30
-17.0
yxbF
